MNXR165335: reaction in the MetaNetX namespace

Reaction: PMF [side 1] + Pb(2+) [side 2] = PMF [side 2] + Pb(2+) [side 1]
Mass and charge balanced. Transport between compartments.
Compounds:
- PMF (MNXM01; mnx:PMF), H, charge 1, SMILES [H+]
- Pb(2+) (MNXM1363628; chebi:49807), Pb, charge 2, SMILES [Pb+2]

The same reaction in each source database:
- MetaCyc RXN1G01-61: H+ [outside] + Pb2+ [inside] => H+ [inside] + Pb2+ [outside]
